Kinetic measurements of one enzymatic reaction
Dianthus caryophyllus: kaempferol 4'-O-methyltransferase (EC 2.1.1.155). Source: Purification and properties of a new S-adenosyl-L-methionine:flavonoid 4`-O-methyltransferase from carnation (Dianthus caryophyllus L.) (PMID 12899699).
  forward direction; rate law Competitive product inhibition; pH 7, 25 °C; concentration(S-Adenosyl-L-methionine) 0.0001 to 0.0003 M, concentration(unknown compound) 2e-06 M, concentration(Apigenin) 0 to 0.0001 M, Ki(S-Adenosyl-L-homocysteine) 1.2e-05 ± 1e-06 M, Km(Apigenin) 3.3e-06 ± 1.1e-07 M, Vmax 0.0007383 ± 1e-05 mol s^-1 g^-1, concentration(S-Adenosyl-L-homocysteine) 0 to 5e-05 M

Reaction: S-Adenosyl-L-methionine + Apigenin <-> S-Adenosyl-L-homocysteine + Acacetin (SABIO-RK)